OptFlux repository model iVS941: genome-scale metabolic model of Methanosarcina acetivorans C2A

The model has 704 reactions, 851 metabolites and 941 genes. Metabolites by compartment: cytosol 714, extra_organism 137.
The model file names no subsystems; reactions are grouped by the subsystem or pathway that their identifiers have in BiGG, VMH, KEGG or MetaCyc, so a group may be only a fragment of its pathway.

Subsystems (reactions, genes):
- Reactions with no subsystem: 73, 116
- Transport: 55, 137
- Cofactor and Prosthetic Group Biosynthesis: 48, 45
- Nucleotide Salvage Pathway: 43, 21
- Vitamins & Cofactor Biosynthesis: 36, 19
- Lipid & Cell Wall Metabolism: 28, 18
- Tyrosine, Tryptophan, and Phenylalanine Metabolism: 26, 31
- Transport, extracellular: 23, 32
- Arginine and proline metabolism: 21, 29
- Purine and Pyrimidine Biosynthesis: 19, 27
- Coenzyme B Biosynthesis: 18, 14
- tRNA charging: 18, 23
- Glycolysis / Gluconeogenesis: 17, 25
- Methanogenesis: 16, 79
- Alternate Carbon Metabolism: 15, 26
- Valine, leucine, and isoleucine metabolism: 14, 20
- Tetrahydramethanopterin Biosynthesis: 14, 11
- Central Metabolism: 12, 16
- Cell Envelope Biosynthesis: 11, 15
- Histidine metabolism: 10, 20
- Threonine and Lysine Metabolism: 9, 8
- Purine metabolism: 9, 20
- Vitamins and Cofactor Biosynthesis: 8, 9
- Pyruvate metabolism: 7, 8
- Nucleotide Metabolism: 7, 4
- Citric Acid Cycle: 6, 11
- Methionine Metabolism: 6, 9
- Folate Metabolism: 6, 3
- Coenzyme M Biosynthesis: 6, 4
- Alanine and Aspartate Metabolism: 5, 9
- Oxidative Phosphorylation: 5, 20
- Porphyrin and chlorophyll metabolism: 5, 15
- Cysteine Metabolism: 5, 5
- Pentose phosphate pathway: 5, 1
- Glycine and Serine Metabolism: 4, 8
- Glutamate metabolism: 4, 11
- Amino Acid Metabolism: 4, 9
- Amino sugar and nucleotide sugar metabolism: 4, 4
- Thiamine metabolism: 3, 3
- Glycine, serine, alanine, and threonine metabolism: 3, 2
- Sterol Biosynthesis: 3, 1
- Cysteine and methionine metabolism: 3, 7
- Biomass and maintenance functions: 2, 1
- Pyrimidine metabolism: 2, 3
- Pyrimidine catabolism: 2, 9
- Riboflavin metabolism: 2, 2
- Fructose and mannose metabolism: 2, 7
- Anaplerotic Reactions: 2, 2
- Nitrogen metabolism: 2, 4
- Glutathione metabolism: 2, 2
- Glyoxylate and dicarboxylate metabolism: 2, 2
- Glycerolipid metabolism: 2, 2
- 4-hydroxyphenylacetate degradation: 2, 2
- Pentose and glucuronate interconversions: 2, 2
- Methane metabolism: 2, 4
- Carbohydrate Metabolism: 1, 1
- Alternate Carbon: 1, 1
- Vitamin B2 metabolism: 1, 1
- Propanoate metabolism: 1, 1
- Pyruvate Met: 1, 1
- Nucleotides: 1, 1
- Methionine and cysteine metabolism: 1, 1
- Redox Metabolism: 1, 1
- Biotin metabolism: 1, 1
- Secondary transporters: 1, 2
- Cofactor and Prosthetic Group Biosynthesis, Porphyrin and Chlorophyll Metabolism: 1, 8
- Cholesterol metabolism: 1, 5
- Heme synthesis: 1, 2
- Galactose metabolism: 1, 1
- Butanoate metabolism: 1, 1
- Inositol phosphate metabolism: 1, 2
- NAD Metabolism: 1, 2
- Photorespiration/Glyoxylate Degredation: 1, 0
- TCA cycle: 1, 2
- Purine synthesis: 1, 1
- Tetrahydrobiopterin: 1, 1
- manganese oxidation I: 1, 1
- Nicotinate and nicotinamide metabolism: 1, 1
- superpathway of chorismate metabolism: 1, 1
- N-Glycan biosynthesis: 1, 4
- Fatty acid biosynthesis: 1, 1
- Phenylalanine, tyrosine and tryptophan biosynthesis: 1, 2
- L-idonate degradation: 1, 1
- Phenylalanine metabolism: 1, 1
- Glycerophospholipid metabolism: 1, 2
- Caprolactam degradation: 1, 1
- fatty acid elongation -- saturated: 1, 1
- D-Glutamine and D-glutamate metabolism: 1, 1
- Primary bile acid biosynthesis: 1, 1
- Benzoate degradation: 1, 5
- Chlorocyclohexane and chlorobenzene degradation: 1, 1
- Valine, leucine and isoleucine biosynthesis: 1, 1
- Lipopolysaccharide biosynthesis: 1, 2
- Ubiquinone and other terpenoid-quinone biosynthesis: 1, 1
- Aminobenzoate degradation: 1, 1
- ROS Detoxification: 1, 2
- Vitamin B12 metabolism: 1, 2
- Tryptophan metabolism: 1, 5
- Nucleotide interconversion: 1, 1